bendiocarb
Rattus norvegicus, Comparative Toxicogenomics Database, MeSH C007725

Bendiocarb results in decreased activity of protein:
- Ache (PMID 14644616)

Interactions in context:
- bendiocarb results in decreased activity of [CHRNA4 protein binds to CHRNB4 protein] (PMID 14644616)
